Regulon: QacR regulon
Species: Corynebacterium diphtheriae NCTC 13129
Database: RegPrecise 3
Biological process: Drug resistance
Regulator family: TetR
Regulator locus tag: DIP1942
Regulog: QacR - Corynebacteriaceae
Regulator type: Transcription factor
Regulation mode: repressor
Size: 2 genes in 1 operons
Method: comparative genomics reconstruction; positions are relative to the first gene's start codon

Regulated operons:
Operon qacA-qacR
  Site: GAAACTGTAACGAACGTTCGGTATTGTTTC at -34 (score 7.8)
  qacA (DIP1941): Antiseptic resistance protein
  qacR (DIP1942): Drugs resistance transcriptional regulator protein QacR, TetR family
